# U4 small nuclear ribonucleoprotein complex
Organism: Saccharomyces cerevisiae S288C
Complex Portal accession: CPX-31
Also called: U4 snRNP complex

Non-coding RNA containing complex that is involved in mRNA splicing. U4 is found in a complex with U6 snRNP (the U4/6 snRNP complex, CPX-32), which is an intermediate in the assembly of the spliceosome. The spliceosome is a highly dynamic structure, assembled by sequential binding and release of the small nuclear RNAs and protein factors which removes intronic sequence from pre-mRNA. U4 dissociates from the spliceosome during the activation step. The U4/6 complex is then re-assembled in each cycle. Its function seems to be to deliver U6 to the spliceosome.

Gene Ontology: U4 snRNP (GO:0005687); nucleus (GO:0005634); mRNA splicing, via spliceosome (GO:0000398); spliceosomal complex assembly (GO:0000245)

Components:
- PRP4 (U4/U6 small nuclear ribonucleoprotein PRP4, UniProt P20053)
- SNU13 (13 kDa ribonucleoprotein-associated protein, UniProt P39990)
- SMB1 (Small nuclear ribonucleoprotein-associated protein B, UniProt P40018)
- SMX2 (Small nuclear ribonucleoprotein G, UniProt P40204)
- SMD3 (Small nuclear ribonucleoprotein Sm D3, UniProt P43321)
- SMX3 (Small nuclear ribonucleoprotein F, UniProt P54999)
- SMD1 (Small nuclear ribonucleoprotein Sm D1, UniProt Q02260)
- PRP3 (U4/U6 small nuclear ribonucleoprotein PRP3, UniProt Q03338)
- SMD2 (Small nuclear ribonucleoprotein Sm D2, UniProt Q06217)
- SME1 (Small nuclear ribonucleoprotein E, UniProt Q12330)
- RNA URS00001143F5_559292

Evidence: biological system reconstruction evidence based on inference from background scientific knowledge used in manual assertion (ECO:0005547)
References: PMID 22762203